Reaction: protein-N(pi)-phosphohistidine:N-acetyl-D-galactosamine 6-phosphotransferase
KEGG reaction R08366

[Equation]
N-Acetyl-D-galactosamine + Protein N(pi)-phospho-L-histidine <=> N-Acetyl-D-galactosamine 6-phosphate + Protein histidine

[Compounds]
- Protein histidine (C00615, C7H8N4O2R2)
- N-Acetyl-D-galactosamine (C01132, C8H15NO6)
- Protein N(pi)-phospho-L-histidine (C04261, C7H9N4O5PR2)
- N-Acetyl-D-galactosamine 6-phosphate (C06376, C8H16NO9P)

[Substrate-product pairs]
- N-Acetyl-D-galactosamine / N-Acetyl-D-galactosamine 6-phosphate (RC00017)

[Pathways]
- Galactose metabolism (map00052)
- Amino sugar and nucleotide sugar metabolism (map00520)
- Metabolic pathways (map01100)

[Enzymes]
- (EC 2.7.1.-)

[Orthologs]
- N-acetylgalactosamine PTS system EIIA component (agaF, K02744)
- N-acetylgalactosamine PTS system EIIB component (agaV, K02745): E. coli agaV
- N-acetylgalactosamine PTS system EIIC component (agaW, K02746)
- N-acetylgalactosamine PTS system EIID component (agaE, K02747)
